# Zur regulon

Organism: Corynebacterium aurimucosum ATCC 700975
Source: RegPrecise 3
Regulator type: Transcription factor
Regulation mode: repressor
Size: 8 genes in 4 operons
Method: comparative genomics reconstruction; positions are relative to the first gene's start codon

Regulated operons:
Operon cg0040
  Site: TATTGCTATTGATTTTCACTT at -39 (score 4.8)
  cg0040 (cauri_0852): putative secreted protein
Operon cmrA-sapD-troA
  Sites: AATTGAACCCTGTTTCCACTA at -116 (score 4.4); TAACGGGACTGAATTCCATTA at -67 (score 4.4)
  cmrA (cauri_1146): hypothetical protein
  sapD (cauri_1145): putative surface-anchored protein
  troA (cauri_1144): Zinc ABC transporter, periplasmic-binding protein ZnuA
Operon znuA-znuC-znuB
  Site: ATTTGACAACAATTTTCACTA at -39 (score 5.1)
  znuA (cauri_2206): Zinc ABC transporter, periplasmic-binding protein ZnuA
  znuC (cauri_2207): Zinc ABC transporter, ATP-binding protein ZnuC
  znuB (cauri_2208): Zinc ABC transporter, inner membrane permease protein ZnuB
Operon yciC
  Site: TGATGAAAACCGTTATCATTA at -25 (score 6)
  yciC (cauri_0148): Putative metal chaperone, involved in Zn homeostasis, GTPase of COG0523 family

Biological process: Zinc homeostasis
Effector: Zinc ion, (Zn2+)
Regulator family: FUR
Regulator locus tag: cauri_1801
Regulog: Zur - Corynebacteriaceae
